alpha-linolenate biosynthesis II (cyanobacteria) (MetaCyc pathway; reactions matched in BKMS-react)

- sn-1 acyl-lipid omega-3 desaturase (ferredoxin) (EC 1.14.19.36): a 1-linoleoyl 2-acyl-sn-glycerol 3-phosphate + 2 reduced ferredoxin + O2 + 2 H+ = a 1-alpha-linolenoyl 2-acyl-sn-glycerol 3-phosphate + 2 oxidized ferredoxin + 2 H2O
   note: natural substrates, generic, protein
   ids: MetaCyc RXN-16071; BRENDA BR51439
Gene names in square brackets are Swiss-Prot proteins with that EC number.